RHEA:79391: L-arginyl-glycine(out) = L-arginyl-glycine(in)

Participants:
- L-arginyl-glycine [Arg-Gly(1+)] (outside): CHEBI:229955; formula C8H18N5O3, charge 1; SMILES NC(=[NH2+])NCCC[C@H]([NH3+])C(=O)NCC(=O)[O-]
- L-arginyl-glycine [Arg-Gly(1+)] (inside): CHEBI:229955; formula C8H18N5O3, charge 1; SMILES NC(=[NH2+])NCCC[C@H]([NH3+])C(=O)NCC(=O)[O-]
Reaction SMILES (left to right): NC(=[NH2+])NCCC[C@H]([NH3+])C(=O)NCC(=O)[O-]>>NC(=[NH2+])NCCC[C@H]([NH3+])C(=O)NCC(=O)[O-]
Status: approved, transport across a membrane, chemically balanced.
Specific form of: L-arginyl-L-alpha-amino acid(out) = L-arginyl-L-alpha-amino acid(in) (RHEA:79371)

Enzymes curated in Swiss-Prot (6 proteins, 6 organisms):
- Homo sapiens (Human): MFSD1, Lysosomal dipeptide transporter MFSD1 (Q9H3U5; experimental; PMID:38507452)
- Bos taurus (Bovine): MFSD1, Lysosomal dipeptide transporter MFSD1 (Q1JQC1; by similarity)
- Danio rerio (Zebrafish) (Brachydanio rerio): mfsd1, Lysosomal dipeptide transporter MFSD1 (Q32LQ6; by similarity)
- Gallus gallus (Chicken): MFSD1, Lysosomal dipeptide transporter MFSD1 (Q5ZIT9; by similarity)
- Mus musculus (Mouse): Mfsd1, Lysosomal dipeptide transporter MFSD1 (Q9DC37; by similarity)
- Pongo abelii (Sumatran orangutan) (Pongo pygmaeus abelii): MFSD1, Lysosomal dipeptide transporter MFSD1 (Q5R8G5; by similarity)

Literature: PMID:38507452
